A compound

Properties:
  Formula: C41H30O26
  Exact mass: 938.1025
  Mol weight: 938.66

Classification:
  Phytochemical compounds > Others > Tannins and galloyl derivatives > Ellagitannins

Name of this compound: Eugeniin
KEGG compound C10224
Also called: Tellimagrandin II

Cross-references:
  CAS: 58970-75-5
  PubChem: 12410
  ChEBI: 4916
  KNApSAcK: C00002920
  J-GLOBAL: J304.363K
